Phospholipid metabolism in Haemophilus influenzae (strain 86-028NP)

Class: Lipid metabolism

Member: Glycerol-3-phosphate acyltransferase, gene plsY (NTHI0373), UniProt Q4QNS2, EC 2.3.1.275
  an acyl phosphate + sn-glycerol 3-phosphate = a 1-acyl-sn-glycero-3-phosphate + phosphate [RHEA:34075]
  Location: Cell inner membrane; Multi-pass membrane protein
  Evidence for the pathway: by sequence model
